TTC8 (Homo sapiens): relations recorded in Comparative Toxicogenomics Database
Gene-to-gene relations here were derived automatically, often by joining two papers through a shared chemical. They need not mean that one gene acts on the other.

TTC8 has its expression controlled by PPARA [PMID 19710929].
TTC8 is affected by (-)-epigallocatechin 3-gallate [PMID 22079256]; 17beta-estradiol [PMID 22574217]; CGP 52608 [PMID 28238834]; all-trans-retinoic acid [PMID 33167477]; clothianidin [PMID 31626844]; copper(II) sulfate [PMID 19549813]; cyclosporin A [PMID 20106945, 25562108]; doxorubicin [PMID 29803840]; methyl methanesulfonate [PMID 23649840]; pirinixic acid [PMID 19710929]; potassium chromate [PMID 22079256]; sunitinib [PMID 31533062]; valproic acid [PMID 25979313, 29154799].
TTC8 is in a complex with RORA.